Pathway figure: Nanoparticle-Encapsulated Camptothecin: Epigenetic Modulation in DNA Repair Mechanisms in Colon Cancer Cells
Paper: Nanoparticle-Encapsulated Camptothecin: Epigenetic Modulation in DNA Repair Mechanisms in Colon Cancer Cells. Aisha Farhana, et al. Molecules. 2021 Sep;26(17):5414. PMC8434408, F4
Candidate Homo sapiens genes, from OCR of the figure and alias matching: SSB, REST, RAD51, BLM, EME1, MUL1, RAD52, RAD50, BRCA1, ATM, PALB2, BRCA2, SYCP3

Caption: Visualization of the GSEA-enriched genes from the leading-edge subset of the homologous recombination pathway in CPT-CEF-treated colon cancer cells. The pathway was extracted from the KEGG database, and the GSEA-enriched genes obtained from the data set were highlighted red. The underexpression of these genes is predicted to have an impact in the downstream signaling involved during homologous recombination.
